Ctla4: innate immunity interactions
Curated in InnateDB. Organism: Mus musculus.

- Batf physically associates with Ctla4 gene (physical association; Ctla4 DNA). chromatin immunoprecipitation array, T cell, spleen, PMID 22983707
- Ctla4 physically associates with Ap2m1 (physical association; Ctla4 DNA). coimmunoprecipitation, epithelial cell, embryonic kidney cell line, PMID 9256472
- Ctla4 physically associates with Ap2m1 (physical association; Ctla4 DNA). pull down, epithelial cell, embryonic kidney cell line, PMID 9256472
- Ctla4 physically associates with Ap2m1 (physical association; Ctla4 DNA). two hybrid, PMID 9256472
- Irf4 physically associates with Ctla4 gene (physical association; Ctla4 DNA). chromatin immunoprecipitation array, T cell, spleen, PMID 22983707
- Irf8 physically associates with Ctla4 gene (physical association; Ctla4 DNA). electrophoretic mobility supershift assay, epithelial cell, embryonic kidney cell line, PMID 22983707
- Junb physically associates with Ctla4 gene (physical association; Ctla4 DNA). electrophoretic mobility supershift assay, epithelial cell, embryonic kidney cell line, PMID 22983707
- Phosphorylated Ctla4 physically associates with PIK3R1 (physical association; Ctla4 DNA). pull down, T cell, T-lymphocyte cell line, PMID 9256472
- Phosphorylated Ctla4 physically associates with PTPN11 (physical association; Ctla4 DNA). pull down, T cell, T-lymphocyte cell line, PMID 9256472
- Phosphorylated Ctla4 physically associates with PTPN6 (physical association; Ctla4 DNA). pull down, T cell, T-lymphocyte cell line, PMID 9256472